Gluconeogenesis in Bacillus cereus (strain ATCC 10987 / NRS 248)

Class: Carbohydrate biosynthesis

Member: Phosphoenolpyruvate carboxykinase (ATP), gene pckA (BCE_4916), UniProt Q72YV4, EC 4.1.1.49
  oxaloacetate + ATP = phosphoenolpyruvate + ADP + CO2 [RHEA:18617]
  Cofactors: Mn(2+)
  Location: Cytoplasm
  Function: Involved in the gluconeogenesis. Catalyzes the conversion of oxaloacetate (OAA) to phosphoenolpyruvate (PEP) through direct phosphoryl transfer between the nucleoside triphosphate and OAA.
  Evidence for the pathway: by sequence model
Member: Glucose-6-phosphate isomerase, gene pgi (BCE_5037), UniProt Q72YI4, EC 5.3.1.9
  alpha-D-glucose 6-phosphate = beta-D-fructose 6-phosphate [RHEA:11816]
  Location: Cytoplasm
  Evidence for the pathway: by sequence model
Member: Triosephosphate isomerase, gene tpiA (BCE_5240), UniProt Q72XY3, EC 5.3.1.1
  D-glyceraldehyde 3-phosphate = dihydroxyacetone phosphate [RHEA:18585]
  Location: Cytoplasm
  Evidence for the pathway: by sequence model
